malaoxon
Bos taurus, Comparative Toxicogenomics Database, MeSH C100082

Malaoxon results in decreased activity of protein:
- ACHE (PMID 17615116)
